Transcription factor: CAMTA1 (calmodulin binding transcription activator 1)
Species: Homo sapiens
Database: CollecTRI
Content: signed transcription factor to target gene interactions collected from curated and text-mined resources

Activated targets (1):
- NPPA (natriuretic peptide A): SIGNOR; PMID 21857646

Targets with no sign in the literature, counted as activated by default (4):
- ANXA2 (annexin A2): ExTRI; PMID 21885404
- NELFE (negative elongation factor complex member E): ExTRI; PMID 23547968
- HSP90B2P (heat shock protein 90 beta family member 2, pseudogene): ExTRI; PMID 23547968
- RAB18 (RAB18, member RAS oncogene family): ExTRI; PMID 23547968
